Hydrogen sulfide biosynthesis in Eremothecium gossypii (strain ATCC 10895 / CBS 109.51 / FGSC 9923 / NRRL Y-1056) (Yeast) (Ashbya gossypii)

Class: Sulfur metabolism

Sub-pathway: sulfite from sulfate
Step 1 of 3: Sulfate adenylyltransferase, gene MET3 (AGR322W), UniProt Q74ZF6, EC 2.7.7.4
  sulfate + ATP + H(+) = adenosine 5'-phosphosulfate + diphosphate [RHEA:18133]
  Location: Cytoplasm
  Function: Catalyzes the first intracellular reaction of sulfate assimilation, forming adenosine-5'-phosphosulfate (APS) from inorganic sulfate and ATP. Plays an important role in sulfate activation as a component of the biosynthesis pathway of sulfur-containing amino acids.
  Evidence for the pathway: by sequence model
